Relations of Homo sapiens ADNP in Comparative Toxicogenomics Database, through Pathway Commons
This database curates links between chemicals and genes. Its gene-to-gene pairs are inferred by rule, often only because both genes are linked to the same chemical, so the cited papers may not show a direct effect.

ADNP has its expression controlled by FGF2 [PMID 37664457]; NOG [PMID 27188386].
ADNP is affected by FR900359 [PMID 37730182]; Resveratrol [PMID 23557933]; acrolein [PMID 32699268]; aflatoxin B1 [PMID 21641981, 27153756]; alpha-pinene [PMID 32699268]; aristolochic acid A [PMID 33212167]; benzene [PMID 19162166]; benzo[a]pyrene [PMID 26238291, 27901495]; benzo[a]pyrene diol epoxide I [PMID 19150397, 20382639, 26238291]; butanal [PMID 26079696]; caffeine [PMID 35688186]; cisplatin [PMID 27594783]; coumarin [PMID 35688186]; dorsomorphin [PMID 27188386]; doxorubicin [PMID 29803840]; ethyl methanesulfonate [PMID 23649840]; formaldehyde [PMID 20655997, 23649840]; hexadecanoic acid [PMID 28073184]; hydrogen peroxide [PMID 21179406]; indometacin [PMID 16984733]; ivermectin [PMID 32959892]; ozone [PMID 32699268]; paracetamol [PMID 21420995, 33387578]; quercetin [PMID 21632981]; ribonucleotide.
ADNP is affected by trichostatin A [PMID 28542535]; uranium atom [PMID 15672453]; valproic acid [PMID 20546886, 22083351, 23179753, 24383497, 24935251, 25192806 and 5 more]; volatile organic compound [PMID 32699268]; vorinostat [PMID 22083351].